Curated chemical-gene interactions, Comparative Toxicogenomics Database
Organism: Tetraodon

Interactions in context:
- the compound binds to and results in increased activity of NR1I2 protein (PMID 21291553)

Compound: 17-alpha-Hydroxypregnenolone (MeSH D006907)
